PGD (HGNC:8891)
Organism: Homo sapiens
Type: Gene Ontology causal activity model
Gene products: PGD

Activities:
1. activity of PGD [mutant phenotype: PMID 31586547]
   is causally upstream of or within pentose-phosphate shunt, oxidative branch [mutant phenotype: PMID 31586547]